Possible Mus musculus genes, matched automatically to the figure's text: Eng, Fes, Os, st

Caption: Common targets (highlighted in red) that enriched in the MAPK and PI3K-AKT signaling pathways. (A) MAPK signaling pathway in KEGG database. (B) PI3K-AKT signaling pathway in KEGG database.
Paper: Qilin Pill Exerts Therapeutic Effect on Resection-Induced Premature Ovarian Insufficiency Rats by Inhibiting the MAPK and PI3K-AKT Signaling Pathways. Debao Li, et al. Drug Des Devel Ther. 2021;15:3331-3345. PMC8331109, F6
Pathway figure: Qilin Pill Exerts Therapeutic Effect on Resection-Induced Premature Ovarian Insufficiency Rats by Inhibiting the MAPK and PI3K-AKT Signaling Pathways
